Candidate Homo sapiens genes, from OCR of the figure and alias matching: UBR5, SDHB, FXN

Caption: Carbon sources or biochemical intermediates shared between pathways are indicated in capital letters or abbreviated: G6P, glucose-6-phosphate; F6P, fructose-6-phosphate; G3P, glyceraldehyde-3-phosphate; 6PGN, 6-phosphogluconate. Reactions are denoted with arrows. Specific reactions (red arrows) were targeted by deletion or insertion in E. coli CFT073 or P. mirabilis HI4320, respectively. In glycolysis: pgi, glucose-6-phosphate isomerase; pfkA, 6-phosphofructokinase transferase; tpiA, triosephosphate isomerase; pykA, pyruvate kinase; in pentose phosphate pathway: gnd, 6-phosphogluconate dehydrogenase; talB, transaldolase; in Entner-Duodoroff pathway: edd, 6-phosphogluconate dehydratase; in gluconeogenesis: pckA, phosphoenolpyruvate carboxykinase; and in the TCA cycle: sdhB, succinate dehydrogenase; fumC, fumarate hydratase; frdA, fumarate reductase.
Paper: Preferential Use of Central Metabolism In Vivo Reveals a Nutritional Basis for Polymicrobial Infection. Christopher J. Alteri, et al. PLoS Pathog. 2015 Jan;11(1):e1004601. PMC4287612, Figure 1
Pathway figure: Preferential Use of Central Metabolism In Vivo Reveals a Nutritional Basis for Polymicrobial Infection
